CDC25A (Homo sapiens): relations recorded in Comparative Toxicogenomics Database
Pathway Commons computed the links between genes from records about chemicals. Many just mean that two genes share a chemical or a treatment in the cited papers.

CDC25A changes the state of CDK2 [PMID 9705214, 10454565]; CDK4 [PMID 9705214].
CDC25A has its expression controlled by CAT [PMID 26148435]; CYP3A4 [PMID 33884520]; IFNA1 [PMID 20370541]; IFNA13 [PMID 20370541]; PIK3CA [PMID 20453058]; TP53 [PMID 36634904].
CDC25A has its state changed by CLSPN [PMID 19464357]; CYP2A6 [PMID 16862215].
CDC25A is affected by (+)-taxifolin [PMID 17541156]; (-)-citrinin [PMID 30428381]; (-)-epigallocatechin 3-gallate [PMID 22079256]; (20R)-protopanaxadiol [PMID 31805304]; (S)-colchicine [PMID 24211769]; (S)-naringenin [PMID 36235125]; 17beta-estradiol [PMID 9705214, 24481588, 24758408, 28880708, 31614463]; 2,2',4,4',5,5'-hexachlorobiphenyl [PMID 20638727]; 2,2',4,4'-Tetrabromodiphenyl ether [PMID 26988655]; 2,3,7,8-tetrachlorodibenzodioxine [PMID 12377990, 21632981, 33387578]; 4-hydroxynon-2-enal [PMID 12419474, 19191707]; 5-fluorouracil [PMID 16510598]; Aroclor 1254 [PMID 16934159]; Arsenic [PMID 32525701]; Arsenic Trioxide [PMID 20862710, 23255470, 29633893]; Butylparaben [PMID 24481588]; Copper [PMID 20971185, 30911355]; Dasatinib [PMID 20579391]; Enterolactone [PMID 19167446]; GW 3965 [PMID 31437187]; Gamabufogenin [PMID 31610157]; Glyphosate [PMID 31295307]; Lasiocarpine [PMID 32234424]; Licochalcone B [PMID 24384411]; N-methyl-4-phenylpyridinium.
CDC25A is affected by Nicotine [PMID 16862215]; Resveratrol [PMID 19167446]; Tylophorine [PMID 19284764]; U0126 [PMID 12710931]; Zinc deficiency [PMID 18356318]; acetylsalicylic acid [PMID 20457246]; adenine [PMID 24211769]; aflatoxin B1 [PMID 19770486, 22100608, 30157460]; all-trans-retinoic acid [PMID 15498508, 33167477, 34742744]; amiodarone [PMID 19774075]; aristolochic acid A [PMID 33212167]; atrazine [PMID 22378314]; azathioprine [PMID 22623647]; bazedoxifene [PMID 19914376]; benzo[a]pyrene [PMID 19464357, 27901495, 32234424]; benzo[a]pyrene diol epoxide I [PMID 20382639]; bis(2-chloroethyl) sulfide [PMID 25102026]; bisphenol A [PMID 25181051, 29275510, 36235125, 36982678]; calcitriol [PMID 16002434]; cannabidiol [PMID 21542829, 30742662, 36519830]; chelator [PMID 30911355]; chromium(6+) [PMID 27793765]; cisplatin [PMID 24211769, 27392435, 27594783]; copper(II) sulfate [PMID 19549813]; coumestrol [PMID 19167446].
CDC25A is affected by cyclosporin A [PMID 19159671, 20106945, 21632981, 25562108]; daunorubicin [PMID 12656675]; dioxygen [PMID 26516004]; doxorubicin [PMID 36634904]; entinostat [PMID 27188386]; ethanol [PMID 23378141]; etoposide [PMID 24211769]; fenhexamid [PMID 25461557]; folic acid [PMID 23378141]; geraniol [PMID 27683099]; harmine [PMID 25751815]; hydrogen peroxide [PMID 12419474, 20044591]; hydroxytyrosol [PMID 12482581]; isosilybin A [PMID 18435416]; leptomycin B [PMID 20803015]; metformin [PMID 29309887]; methotrexate [PMID 22484375]; methyl methanesulfonate [PMID 23649840]; methylparaben [PMID 24481588]; nelfinavir [PMID 17283158]; nickel atom [PMID 24768652, 25583101]; ochratoxin A [PMID 30428381, 30763683]; paclitaxel [PMID 29309887]; palbociclib [PMID 22869556]; paracetamol [PMID 22230336].
CDC25A is affected by piroxicam [PMID 21858171]; potassium chromate [PMID 22079256]; propylparaben [PMID 24481588]; rotenone [PMID 29955902]; silibinin [PMID 18435416]; silicon dioxide [PMID 23221170, 25351596, 25895662]; sodium arsenite [PMID 12016162, 17545210, 26148435, 28595984, 28880708, 34032870]; sodium dodecyl sulfate [PMID 31734321]; sunitinib [PMID 31533062]; tamibarotene [PMID 15498508]; tamoxifen [PMID 24758408]; teriflunomide [PMID 19174558]; thioridazine [PMID 21035837]; troglitazone [PMID 19140230]; valproic acid [PMID 22580532, 23179753, 27188386, 28001369]; vemurafenib [PMID 27169980]; zidovudine [PMID 20370541].
CDC25A is in a complex with ATF3; E2F1; E2F2; E2F3; E2F4; E2F5; HDAC2; MXD1; MYC; RB1; RBL1; RBL2; SIN3A; VDR.